Vmn1r66 (MGI:MGI:2159633)
Organism: Mus musculus
Type: Gene Ontology causal activity model

Annotated activities:
- Vmn1r66 acts causally upstream of or within response to pheromone [sequence similarity: PMID 11802169]
- Vmn1r66 has pheromone binding [sequence similarity: PMID 11802169]
- Vmn1r66 has pheromone receptor activity [sequence similarity: PMID 11802169]
Other statements:
- Vmn1r66 (located in plasma membrane) [sequence similarity: PMID 11802169]